Text mining of the figure suggests these Homo sapiens genes: BAX, MTOR, CYP46A1, CDK5, APOE
Text mining of the figure suggests these Mus musculus genes: Bax, Mtor, Cyp46a1, Cdk5, Apoe

Caption: Schematic representation of shared physiopathological hallmarks in neurodegenerative diseases (NDs): (1) Mitochondrial dysfunction due to oxidative stress, aging, or because of genetic or environmental factors damage, resulting in the excessive production of ROS, which can activate p53 and the Bax (apoptotic regulator) translocation that allows the release of cytochrome C (Cyt C) leading the (Cas 9) and caspase 3 (Cas3) activation, resulting in DNA damage and cell death or (2) Apoptosis. Likewise, excessive ROS production also leads to oxidative stress and (3) Lipid Peroxidation, which can lead to protein aggregates such as α-synuclein as well as misfolded amyloid β peptide, the latter becoming an amyloid β (Aβ) plaque affecting neuron signaling induced by (4) Cholinergic Insufficiency. In turn, accumulation of Aβ plaque induces (5) Microglia Activation with the concomitant release of (6) Inflammatory Cytokines and produces neuroinflammation. On the other hand, (7) Dysregulation of Ca2+ because of neuronal membrane depolarization could induce synaptic deficits and promote the accumulation of Aβ plaques, and (8) Neurofibrillary Tangles through calpain activation. In addition, sustained calcium inflow results in over-activation of neuronal nitric oxide synthase (nNOS), with the increase in nitric oxide synthesis leading to oxidative stress/nitrosative stress and generalized brain inflammation. Moreover, ROS accumulation induces (9) kinases activation (glycogen synthase kinase-3β, GSK-3β) and induces tau hyperphosphorylation, promoting the accumulation of Aβ plaques. Accumulation of Aβ oligomers causes removal of insulin receptors (IRS) from the cell surface, inducing a (10) Neuronal Insulin Resistance and inhibiting the activation of glucose transporter type 4 (GLUT 4). Dysfunctional insulin signaling brings mammalian target of rapamycin (mTOR) pathway down and results in (11) Autophagy failure to accumulate Aβ plaques. Finally, the synthesized cholesterol binds apolipoprotein E (APOE) to form APOE–cholesterol (APOE–CH) particles. APOE–CH particles are internalized into neurons, and the free cholesterol is metabolized to 24-hydroxycholesterol (24-OHC), which subsequently passes through the blood–brain barrier (BBB) and enters into plasma, while plasma (12) 27 hydroxylcholesterol (27-OHC) flows into the brain, increasing the level of α-synuclein and eventually forms Lewy bodies (LBs). Back lines indicate stimulation, while red lines indicate inhibition.
Paper: Punicic Acid and Its Role in the Prevention of Neurological Disorders: A Review. Claudia M. Guerra-Vázquez, et al. Foods. 2022 Feb;11(3):252. PMC8834450, F2
Pathway figure: Punicic Acid and Its Role in the Prevention of Neurological Disorders: A Review
